Organism: Xanthomonas campestris pv. malvacearum

Sub-pathway: 2-dehydro-3-deoxy-D-gluconate from pectin
Step 2 of 5: Pectate lyase, UniProt Q56806, EC 4.2.2.2
  Eliminative cleavage of (1->4)-alpha-D-galacturonan to give oligosaccharides with 4-deoxy-alpha-D-galact-4-enuronosyl groups at their non-reducing ends.
  Cofactors: Ca(2+)
  Location: Secreted

Pathway: pectin degradation (glycan metabolism) in Xanthomonas campestris pv. malvacearum.
